Pathway figure: Distinct pathways for the formation of butyryl-CoA and isobutyl-CoA and their consequences in leading to protein lysine butyrylation
Paper: Identification of lysine isobutyrylation as a new histone modification mark. Zhesi Zhu, et al. Nucleic Acids Res. 2021 Jan 11;49(1):177-189. PMC7797053, F1

Caption: Distinct pathways for the formation of butyryl-CoA and isobutyl-CoA and their consequences in leading to protein lysine butyrylation. Lysine butyrylation was discovered in 2007 () and was recognized as n-butyrylation. In this study, we found that lysine butyrylation also exists in the form of isobutyrylation in histones. Endogenous n-butyryl-CoA is derived from fatty acid metabolism while isobutyryl-CoA is derived from valine metabolic pathway. Exogenous butyrate and isobutyrate can be converted to their acyl-CoA by the action of cellular short-chain acyl-CoA synthetases.
